Organism: Homo sapiens
Category: Drug Action

## Compounds and other labels in the diagram
Ticagrelor

Pathway: Ticagrelor Drug Metabolism Action Pathway (SMP0144173, PW145841)